SMIM35 (Homo sapiens): relations recorded in Comparative Toxicogenomics Database

SMIM35 is affected by bisphenol A [PMID 31601247]; fulvestrant [PMID 31601247].